Operon: yjiT
Species: Escherichia coli K-12 MG1655
Database: RegulonDB 14.5
Location: 4572414-4573931, forward strand
Promoter sequences: the transcription start is the capital letter

Genes in order:
1. yjiT (b4342): putative uncharacterized protein YjiT

Transcription units:
- yjiT, from promoter yjiTp (sigma32). Weak evidence.
